Pathway figure: Estrogen-induced ER-mediated pathways of vascular relaxation
Paper: Estrogen, Vascular Estrogen Receptor and Hormone Therapy in Postmenopausal Vascular Disease. Raouf A. Khalil. Biochem Pharmacol. ;86(12):10.1016/j.bcp.2013.09.024. PMC3840081, F2
Automatic matches of the figure's words to Homo sapiens gene names (unchecked): GC, RHOA, PCAP

Caption: Estrogen-induced ER-mediated pathways of vascular relaxation. Estrogens such 17β-estradiol (E2) binds to endothelial ERα, ERβ or GPR30 and activates phospholipase C (PLC), leading to the generation of inositol 1,4,5- triphosphate (IP3) and diacylglycerol (DAG). IP3 causes the release of Ca2+ from the endoplasmic reticulum (ER). Ca2+ forms a complex with calmodulin (CAM), which causes initial activation of eNOS. E2 also activates phosphatidylinositol 3-kinase (PI3K), which transforms phosphatidylinositol-4,5-bisphosphate (PIP2) into phosphatidylinositol 3,4,5-trisphosphate (PIP3), and activates Akt. ER-mediated activation of Akt or MAPK causes phosphorylation and full activation of eNOS. Fully activated eNOS transforms L-arginine to L-citrulline and produces NO, which diffuses through ECs and activates guanylate cyclase in VSM leading to increased cGMP and stimulation of cGMP-dependent protein kinase (PKG). PKG decreases [Ca2+]i by stimulating Ca2+ extrusion pumps in the plasma membrane and Ca2+ uptake pumps in SR and/or decreases the sensitivity of the contractile myofilaments to [Ca2+]i and thereby promotes VSM relaxation. E2 also activates COX to produce prostacyclin (PGI2) which activates cAMP-dependent pathway, protein kinase A (PKA), and promotes relaxation pathways similar to cGMP/PKG. E2 also induces the release of EDHF which activates K+ channels and causes hyperpolarization and relaxation of VSM. E2 could also decrease endothelial ET-1 expression and production via genomic pathway. In VSM, agonists such as ET-1, TXA2 and AngII activate specific VSM receptors, stimulate PLC, and increase the production of IP3 and DAG. IP3 stimulates Ca2+ release from the sarcoplasmic reticulum. Agonists also stimulate Ca2+ entry through Ca2+ channels. Ca2+ binds CAM, activates myosin light chain kinase (MLCK), causes MLC phosphorylation, and initiates actin-myocin interaction and VSM contraction. DAG activates PKC, which in turn phosphorylates calponin (CaP) and/or activate a protein kinase cascade involving Raf, MAPK kinase (MEK) and MAPK, leading to phosphorylation of caldesmon (CaD) and increased myofilament force sensitivity to Ca2+. E2 binds to VSM ERs, leading to inhibition of agonist-activated mechanisms of VSM contraction. E2 activates K+ channels, leading to membrane hyperpolarization and inhibition of Ca2+ entry through Ca2+ channels. E2 may also inhibit PKC, MAPK or the RhoA/Rho-kinase (Rho-K) [Ca2+]i sensitization pathway. Dashed lines indicate inhibition.
